Reaction: 4 hydroquinone (CHEBI:17594) + dioxygen (CHEBI:15379) => 4 1,4-benzosemiquinone (CHEBI:17977) + 2 water (CHEBI:15377)

Catalytic residues:
- His64 (His64 in PDB 2qt6 chain A, CATH 2.60.40.420): metal ligand
- His394 (His394 in PDB 2qt6 chain A, CATH 2.60.40.420): metal ligand
- Cys452 (Cys452 in PDB 2qt6 chain A, CATH 2.60.40.420): electron shuttle, metal ligand
- Ile454 (Ile454 in PDB 2qt6 chain A, CATH 2.60.40.420): activator
- Phe462 (Phe462 in PDB 2qt6 chain A, CATH 2.60.40.420): activator
- His451 (His451 in PDB 2qt6 chain A, CATH 2.60.40.420): electron shuttle, metal ligand
- His457 (His457 in PDB 2qt6 chain A, CATH 2.60.40.420): metal ligand
- His453 (His453 in PDB 2qt6 chain A, CATH 2.60.40.420): electron shuttle, metal ligand
- His399 (His399 in PDB 2qt6 chain A, CATH 2.60.40.420): metal ligand
- His397 (His397 in PDB 2qt6 chain A, CATH 2.60.40.420): metal ligand
- His109 (His109 in PDB 2qt6 chain A, CATH 2.60.40.420): metal ligand
- His111 (His111 in PDB 2qt6 chain A, CATH 2.60.40.420): metal ligand
- His66 (His66 in PDB 2qt6 chain A, CATH 2.60.40.420): metal ligand

Mechanism proposal 1 (rating 3 of 3): The first active site is near to the external surface where the p-toluate molecule is found and where organic substrates (mainly phenols or arylamines) are oxidized releasing electrons to the T1 copper ion through a bound His residue (His457). The coordination of the T1 copper ion, which is not solvent exposed, is completed by His394 and Cys452. The electrons taken from the substrates are transferred, through two intramolecular electron transfer pathway starting from the T1 copper ligand Cys452 and subsequently splitting between His451 and His453 which bind to the T3(a) and T3(b) copper ions respectively in the second active site. Here the oxygen molecules bind and are reduced to water molecules. It is composed by a trinuclear copper cluster, with a T2 Cu ion and two T3 Cu ions arranged in a triangular way, embedded between domains I and III and bound to eight histidine residues and two water molecules. T2 Cu is tricoordinated and bound to His64, His397 and one water molecule. The two T3 coppers are tetracoordinated: T3(a) Cu binds to residues His111, His399 and His449, T3(b) Cu binds to residues His66, His109 and His453; moreover there is a water molecule asymmetrically bound between the two T3 copper ions.
Step 1. 
References: doi:10.1134/s0006297907100112; doi:10.1016/j.ica.2008.03.091; (PMID:17897461); (PMID:16510995); (PMID:12163489); (PMID:22341982); (PMID:12118243)

The enzyme is laccase (EC 1.10.3.2), M-CSA entry 390. Reference protein: Q5EBY5.
Laccase catalyses the oxidation of a variety of organic substrates coupled to the reduction of oxygen to water, using three precisely positioned copper ions. It is widely believed to be the simplest representative of the ubiquitous blue multi-copper oxidase family. Laccase is implicated in a wide spectrum of biological activities and, in particular, plays a key role in morphogenesis, development and lignin metabolism in fungi and plants.
